Uqcrb (MGI:MGI:1914780)
GO-CAM causal activity model. Organism: Mus musculus.

Other statements:
- Uqcrb (located in mitochondrial inner membrane) [high throughput direct assay: PMID 12865426]
- Uqcrb (located in mitochondrion (part of brain)) [high throughput direct assay: PMID 14651853]
- Uqcrb (located in mitochondrion (part of heart)) [high throughput direct assay: PMID 14651853]
- Uqcrb (located in mitochondrion (part of liver)) [high throughput direct assay: PMID 14651853]
- Uqcrb (located in mitochondrion (part of metanephros)) [high throughput direct assay: PMID 14651853]
- Uqcrb (located in mitochondrion) [high throughput direct assay: PMID 18614015]